RPS15P4 (Homo sapiens): relations recorded in Comparative Toxicogenomics Database

RPS15P4 is affected by chloropicrin [PMID 26352163].